AR-C239
organism not stated, Comparative Toxicogenomics Database, MeSH C032994

Interactions in context:
- AR-C239 binds to and results in decreased activity of ADRA2B protein (PMID 15265636)
